Compound: trans-3-Hydroxycinnamate
KEGG compound C12621
Also called: (2E)-3-(3-Hydroxyphenyl)prop-2-enoate

Properties:
- Formula: C9H8O3
- Exact mass: 164.0473
- Mol weight: 164.16

Reactions:
- trans-Cinnamate <=> trans-3-Hydroxycinnamate (R06781)
- trans-3-Hydroxycinnamate + Oxygen + NADH + H+ <=> trans-2,3-Dihydroxycinnamate + H2O + NAD+ (R06787, EC 1.14.13.127)

Pathways:
- Phenylalanine metabolism (map00360)
- Metabolic pathways (map01100)
- Microbial metabolism in diverse environments (map01120)
- Degradation of aromatic compounds (map01220)

Modules:
- Trans-cinnamate degradation, trans-cinnamate => acetyl-CoA (M00545)

Cross-references:
- CAS: 14755-02-3
- PubChem: 583011
- NIKKAJI: J1.638A
